# Chlorprothixene H1-Antihistamine Blood Vessel Constriction Action Pathway (SMP0175054, PW176741)

Organism: Homo sapiens
Category: Metabolite Pathway / Drug Action

## Summary
Chlorprothixene is a typical antipsychotic drug of the thioxanthene (tricyclic) class. Chlorprothixene exerts strong blocking effects by blocking the 5-HT2 D1, D2, D3, histamine H1, muscarinic and alpha1 adrenergic receptors. Chlorprothixene inhibits the H1 histamine receptor on blood vessel endothelial cells. This normally activates the Gq signalling cascade which activates phospholipase C which catalyzes the production of Inositol 1,4,5-trisphosphate (IP3) and Diacylglycerol (DAG). Because of the inhibition, IP3 doesn't activate the release of calcium from the sarcoplasmic reticulum, and DAG doesn't activate the release of calcium into the cytosol of the endothelial cell. This causes a low concentration of calcium in the cytosol, and it, therefore, cannot bind to calmodulin. Calcium bound calmodulin is required for the activation of the calmodulin-binding domain of nitric oxide synthase. The inhibition of nitric oxide synthesis prevents the activation of myosin light chain phosphatase. This causes an accumulation of myosin light chain-phosphate which causes the muscle to contract and the blood vessel to constrict, decreasing the swelling and fluid leakage from the blood vessels caused by allergens.

## Proteins
Protein kinase C alpha type (PRKCA, P17252); Histamine H1 receptor (HRH1, P35367); Nitric oxide synthase, endothelial (NOS3, P29474); Voltage-dependent P/Q-type calcium channel subunit alpha-1A (CACNA1A, O00555); Voltage-dependent L-type calcium channel subunit beta-1 (CACNB1, Q02641); Voltage-dependent calcium channel subunit alpha-2/delta-2 (CACNA2D2, Q9NY47); Inositol 1,4,5-trisphosphate receptor type 1 (ITPR1, Q14643); Myosin light chain 3 (MYL3, P08590); Calmodulin-1 (CALM1, P0DP23); Myosin light chain kinase, smooth muscle (MYLK, Q15746); Phospholipase; Calmodulin

## Genes in the diagram
GNAQ, PLCB1, PPP1CB

## Compounds and other labels in the diagram
Activation; Calcium; Chlorprothixene; Citrulline; diacylglycerol; FAD; Flavin Mononucleotide; Histamine; Hydrogen Ion; Inhibition; Inositol 1,4,5-trisphosphate; L-Arginine; Magnesium; Manganese; NADP; NADPH; Nitric oxide; Oxygen; Phosphatidylinositol 4,5-bisphosphate; Protein; Tetrahydrobiopterin; Water

## References
PMID 22035879, PMID 7913608, PMID 2174351, PMID 26499181, PMID 2890562, PMID 6701456, PMID 6387510, PMID 1678430, PMID 4074605, PMID 6449094, PMID 6385987, PMID 7925473, PMID 12508121, PMID 3417683, PMID 3357795, PMID 2789520, PMID 11118617, PMID 10760467